Automatic matches of the figure's words to Homo sapiens gene names (unchecked): ICAM1, EGF, AR, EGFR, DAO, BAX, ELK1, GER, ERBB2

Caption: MUC1–ICAM-1 interactions regulate different heterotypic cell– cell adhesions. Phosphorylated MUC1-CT can contribute to Grb2–Sos-mediated activation of the Ras–ERK pathway or activation of phospholipase Cγ (PLCγ)-mediated signaling events. (B) MUC1-FGF1 interaction: FGF1 induces phosphorylation of the MUC1-CT on the YEKV motif via activation of the non-receptor tyrosine kinase c-Src which results in nuclear translocation of MUC1-CT to drive the transcription of β-catenin, estrogen receptor α (ERα) and p53 target genes. The MUC1-CT–HSP70/HSP90 interaction facilitates translocation of MUC1-CT to mitochondria, and attenuates activation of the intrinsic apoptotic pathway in the response to stress. (C) MUC1-EGFR interaction: MUC1 binds to ErbB1 (EGFR) following activation by EGF. This interaction is bridged by the secreted glycoprotein galectin-3. The interaction (between MUC1 and EGFR) inhibits EGF-stimulated ubiquitination and internalization of ErbB1, thus driving EGF-mediated downstream signaling events. (D) MUC1-HER2 interaction: Stimulation of BC cells with heregulin (HRG), a soluble ligand for HER2, leads to phosphphorylation of the MUC1-CT (at the YEKV motif). The phosphorylated MUC1-CT interacts with molecules such as γ-catenin and p120 catenin, following which the complex is translocated into the nucleus by Nup62, a nucleoprotein located on the nuclear pore. (E) Nuclear localization of MUC1-CT: The MUC1-CT interacts with the nucleoprotein Nup62, an interaction that regulates the transport of the MUC1-CT into the nucleus. In the nucleus, the MUC1-CT interacts with and regulates transcription of ERα, β-catenin, p120 catenin, STAT1 and p53 target genes. (F) MUC4 mediated cell signaling in breast cancer cells: MUC4 can bind to the receptor tyrosine kinase HER2 and alter its cellular signaling by activation of the PI3-kinase and Erk pathways. MUC4 induced phosphorylation of HER2 leads to the inactivation of pro-apoptotic proteins such as Bad and an increase in expression of pro-survival proteins like Bcl-xL. (Abbreviations: Gal-3-Galectin -3, NPC-Nuclear Pore Complex, MUC1-mucin 1, MUC4-mucin 4, DAG-diacylglycerol, ER- endoplasmic reticulum, NF-kB- nuclear factor kB; PKC-protein kinase C, PM- plasma membrane, EGF-Epidermal Growth Factor, TGFβ-Transforming Growth Factor β, AR-Amphiregulin, EP-Epiregulin).
Paper: Mucins in the Pathogenesis of Breast Cancer: Implications in Diagnosis, Prognosis and Therapy. Partha Mukhopadhyay, et al. Biochim Biophys Acta. ;1815(2):224-240. PMC3230300, F2
Pathway figure: Mucins in the Pathogenesis of Breast Cancer: Implications in Diagnosis, Prognosis and Therapy
